A compound

## Properties
* Formula: C24H37N7O17P3SR

## Reactions
* Acyl-CoA + NADP+ <=> this compound + NADPH + H+ (R00387, EC 1.3.1.37)
* (3R)-3-Hydroxyacyl-CoA <=> this compound + H2O (R03224, EC 4.2.1.17)

This compound is cis-2,3-Dehydroacyl-CoA.
KEGG compound C01122

## Comment
* Generic compound in reaction hierarchy

## Cross-references
* PubChem: 4353
* ChEBI: 27803
